Curated chemical-gene interactions, Comparative Toxicogenomics Database
Organism: Rattus norvegicus

Interactions in context:
- [paeonol co-treated with icariin co-treated with nobiletin co-treated with the compound co-treated with astragaloside A] results in decreased expression of AKT1 mRNA (PMID 32344236)
- [paeonol co-treated with icariin co-treated with nobiletin co-treated with the compound co-treated with astragaloside A] results in decreased expression of and results in decreased phosphorylation of AKT1 protein (PMID 32344236)
- [paeonol co-treated with icariin co-treated with nobiletin co-treated with the compound co-treated with astragaloside A] results in decreased expression of and results in decreased phosphorylation of EGFR protein (PMID 32344236)
- [paeonol co-treated with icariin co-treated with nobiletin co-treated with the compound co-treated with astragaloside A] results in decreased expression of EGFR mRNA (PMID 32344236)
- [paeonol co-treated with icariin co-treated with nobiletin co-treated with the compound co-treated with astragaloside A] results in decreased secretion of IL1B protein (PMID 32344236)
- [paeonol co-treated with icariin co-treated with nobiletin co-treated with the compound co-treated with astragaloside A] results in decreased secretion of IL6 protein (PMID 32344236)
- [paeonol co-treated with icariin co-treated with nobiletin co-treated with the compound co-treated with astragaloside A] affects the secretion of MMP9 protein (PMID 32344236)
- [paeonol co-treated with icariin co-treated with nobiletin co-treated with the compound co-treated with astragaloside A] results in decreased expression of and results in decreased phosphorylation of MTOR protein (PMID 32344236)
- [paeonol co-treated with icariin co-treated with nobiletin co-treated with the compound co-treated with astragaloside A] results in decreased expression of MTOR mRNA (PMID 32344236)
- [paeonol co-treated with icariin co-treated with nobiletin co-treated with the compound co-treated with astragaloside A] results in decreased expression of MUC5AC mRNA (PMID 32344236)
- [paeonol co-treated with icariin co-treated with nobiletin co-treated with the compound co-treated with astragaloside A] results in decreased secretion of MUC5AC protein (PMID 32344236)
- [paeonol co-treated with icariin co-treated with nobiletin co-treated with the compound co-treated with astragaloside A] results in decreased expression of MUC5B mRNA (PMID 32344236)
- [paeonol co-treated with icariin co-treated with nobiletin co-treated with the compound co-treated with astragaloside A] affects the secretion of TIMP1 protein (PMID 32344236)
- [paeonol co-treated with icariin co-treated with nobiletin co-treated with the compound co-treated with astragaloside A] results in decreased secretion of TNF protein (PMID 32344236)

Effects on cell and tissue processes:
- [paeonol co-treated with icariin co-treated with nobiletin co-treated with the compound co-treated with astragaloside A] results in decreased mucus secretion, in Bronchi, Goblet Cells (PMID 32344236)

Compound: Ginsenosides (MeSH D036145)
